# Ribose-5-phosphate isomerase A (gene RPIA, UniProt A1AFA2, HMDBP14163); also called Phosphoriboisomerase A, PRI

Organism: Escherichia coli APEC O1
EC: 5.3.1.6
Specific function: Catalyzes the reversible conversion of ribose-5-phosphate to ribulose 5-phosphate.
Domains: Rib_5-P_isom_A (PF06026)

## Associated metabolites
ribose-5-phosphate

## Pathways
Biosynthesis of amino acids (map01230); Biosynthesis of secondary metabolites (map01110); Carbon metabolism (map01200); Microbial metabolism in diverse environments (map01120); Pentose phosphate pathway (map00030)

## Gene Ontology
Biological process: pentose-phosphate shunt, non-oxidative branch
Molecular function: ribose-5-phosphate isomerase activity

## References
PMID 17293413